A KEGG ortholog group

[Pathways]
  Two-component system (map02020)

This ortholog is malate:Na+ symporter.
KEGG ortholog K11616
Symbol: maeN

[Genes in model organisms]
  Bacillus subtilis subsp. subtilis 168: maeN, cimH

[Cross-references]
  COG: COG3493
  TC: 2.A.24.2

[References]
  Wei Y et al. Bacillus subtilis YqkI is a novel malic/Na+-lactate antiporter that enhances growth on malate at low protonmotive force. J Biol Chem 275:30287-92 (2000) PMID:10903309
